One subsystem of Koduru2022 - Lactobacillus casei LC5 (BioModels MODEL2210190003), a genome-scale metabolic model of Lacticaseibacillus casei: 13 reactions and 12 genes.

1. threonine synthase, EC 4.2.3.1
   H2O + O-Phospho-4-hydroxy-L-threonine → 4-Hydroxy-L-threonine + Phosphate  (cytosol)
   Genes: COBRAProtein37

2. homoserine kinase, EC 2.7.1.39
   ATP + L-Homoserine → ADP + H+ + O-Phospho-L-homoserine  (cytosol)
   Genes: COBRAProtein321

3. threonine synthase, EC 4.2.3.1
   H2O + O-Phospho-L-homoserine → Phosphate + L-Threonine  (cytosol)
   Genes: COBRAProtein37

4. L-serine ammonia-lyase, EC 4.3.1.19
   L-Threonine → 2-Oxobutanoate + Ammonium  (cytosol)
   Genes: COBRAProtein549

5. threonine aldolase, EC 4.1.2.5
   L-Threonine ⇌ Acetaldehyde + Glycine  (cytosol)
   Genes: COBRAProtein251

6. L-threonine dehydrogenase, EC 1.1.1.103
   Nicotinamide adenine dinucleotide + L-Threonine → L-2-Amino-3-oxobutanoate + 2 H+ + Nicotinamide adenine dinucleotide - reduced  (cytosol)
   Genes: COBRAProtein636

7. phosphoglycerate dehydrogenase, EC 1.1.1.95
   3-Phospho-D-glycerate + Nicotinamide adenine dinucleotide → 3-Phosphohydroxypyruvate + H+ + Nicotinamide adenine dinucleotide - reduced  (cytosol)
   Genes: COBRAProtein407 or COBRAProtein406

8. L-serine deaminase, EC 4.3.1.17
   L-Serine → Ammonium + Pyruvate  (cytosol)
   Genes: COBRAProtein487 or COBRAProtein486

9. D-serine deaminase, EC 4.3.1.18
   D-Serine → Ammonium + Pyruvate  (cytosol)
   Genes: COBRAProtein549

10. S aminomethyldihydrolipoylprotein 6S tetrahydrofolate aminomethyltransferase ammonia forming, EC 2.1.2.10
   S aminomethyldihydrolipoamide + 5,6,7,8-Tetrahydrofolate → Lipoamide + 5,10-Methylenetetrahydrofolate + Ammonia  (cytosol)
   Genes: COBRAProtein248

11. L-homeserine ammonia-lyase
   L-Homoserine → 2-Oxobutanoate + Ammonium  (cytosol)
   Genes: COBRAProtein150

12. L-serine hydrolyase, EC 4.2.1.20
   C-(3-Indolyl)-glycerol 3-phosphate + L-Serine ⇌ Glyceraldehyde 3-phosphate + H2O + L-Tryptophan  (cytosol)
   Genes: COBRAProtein648

13. glycerate dehydrogenase, EC 1.1.1.26, 1.1.1.29, 1.1.1.81
   H+ + Hydroxypyruvate + Nicotinamide adenine dinucleotide - reduced ⇌ (R)-Glycerate + Nicotinamide adenine dinucleotide  (cytosol)
   Genes: COBRAProtein406

Genes: COBRAProtein37, COBRAProtein321, COBRAProtein407, COBRAProtein406, COBRAProtein487, COBRAProtein486, COBRAProtein549, COBRAProtein251, COBRAProtein248, COBRAProtein150, COBRAProtein648, COBRAProtein636

Subsystem: Glycine, serine and threonine metabolism